Pathway: L-arginine biosynthesis
Organism: Sinorhizobium fredii (strain NBRC 101917 / NGR234)

Class: Amino-acid biosynthesis

Sub-pathway: L-arginine from L-ornithine and carbamoyl phosphate
Step 3 of 3: Argininosuccinate lyase, gene argH (NGR_c26940), UniProt C3MHU1, EC 4.3.2.1
  2-(N(omega)-L-arginino)succinate = fumarate + L-arginine [RHEA:24020]
  Location: Cytoplasm
  Evidence for the pathway: by sequence model

Sub-pathway: N(2)-acetyl-L-ornithine from L-glutamate
Step 2 of 4: Acetylglutamate kinase, gene argB (NGR_c00740), UniProt C3MF41, EC 2.7.2.8
  N-acetyl-L-glutamate + ATP = N-acetyl-L-glutamyl 5-phosphate + ADP [RHEA:14629]
  Location: Cytoplasm
  Evidence for the pathway: by sequence model
Step 3 of 4: N-acetyl-gamma-glutamyl-phosphate reductase, gene argC (NGR_c10190), UniProt C3MA29, EC 1.2.1.38
  N-acetyl-L-glutamate 5-semialdehyde + phosphate + NADP(+) = N-acetyl-L-glutamyl 5-phosphate + NADPH + H(+) [RHEA:21588]
  Location: Cytoplasm
  Function: Catalyzes the NADPH-dependent reduction of N-acetyl-5-glutamyl phosphate to yield N-acetyl-L-glutamate 5-semialdehyde.
  Evidence for the pathway: by sequence model
